L-isoleucine biosynthesis I (from threonine) (MetaCyc pathway)

7 reactions in ModelSEED biochemistry, ordered through shared intermediates.

1. 2-Oxoglutarate + L-Isoleucine <=> L-Glutamate + 3MOP
  L-Isoleucine:2-oxoglutarate aminotransferase, rxn01575; EC 2.6.1.42
2. Pyruvate + H+ + 2-Oxobutyrate => CO2 + 2-Aceto-2-hydroxybutanoate
  pyruvate:2-oxobutanoate acetaldehydetransferase (decarboxylating), rxn08043; EC 2.2.1.6; dG'0 -10.6 +/- 1.2 kcal/mol (Group contribution)
3. NADPH + H+ + 2-Aceto-2-hydroxybutanoate <=> NADP + 2,3-Dihydroxy-3-methylvalerate
  ketol-acid reductoisomerase (2-Acetolactate), rxn08764; EC 1.1.1.86; dG'0 -6.4 +/- 0.3 kcal/mol (eQuilibrator)
4. 2,3-Dihydroxy-3-methylvalerate => H2O + 3MOP
  (R)-2,3-Dihydroxy-3-methylpentanoate hydro-lyase, rxn03437; EC 4.2.1.9; dG'0 -6.8 +/- 0.4 kcal/mol (eQuilibrator)
5. NH3 + 2-Oxobutyrate => H2O + 2-iminobutanoate
  unnamed reaction, rxn43798; EC 3.5.99.10
6. L-Threonine <=> H2O + 2-Aminobut-2-enoate
  unnamed reaction, rxn45899
7. 2-Aminobut-2-enoate => 2-iminobutanoate
  unnamed reaction, rxn47659

Classes: L-threonine Degradation; L-isoleucine Biosynthesis; Proteinogenic Amino Acid Biosynthesis; Amino Acid Biosynthesis; Proteinogenic Amino Acid Degradation; Amino Acid Degradation; Degradation/Utilization/Assimilation

Contained in: superpathway of L-isoleucine biosynthesis I; superpathway of L-threonine metabolism; superpathway of branched chain amino acid biosynthesis